Participants:
- 7-oxocholesterol [7-ketocholesterol]: CHEBI:64294; formula C27H44O2, charge 0; SMILES CC(C)CCC[C@@H](C)[C@H]1CC[C@H]2[C@@H]3C(=O)C=C4C[C@@H](O)CC[C@]4(C)[C@H]3CC[C@]12C
- NADPH [NADPH(4−)]: CHEBI:57783; formula C21H26N7O17P3, charge -4; SMILES NC(=O)C1=CN([C@@H]2O[C@H](COP(=O)([O-])OP(=O)([O-])OC[C@H]3O[C@@H](n4cnc5c(N)ncnc54)[C@H](OP(=O)([O-])[O-])[C@@H]3O)[C@@H](O)[C@H]2O)C=CC1
- H(+) [hydron]: CHEBI:15378; formula H, charge 1; SMILES [H+]
- 7alpha-hydroxycholesterol [7α-hydroxycholesterol]: CHEBI:17500; formula C27H46O2, charge 0; SMILES CC(C)CCC[C@@H](C)[C@H]1CC[C@H]2[C@@H]3[C@H](O)C=C4C[C@@H](O)CC[C@]4(C)[C@H]3CC[C@]12C
- NADP(+) [NADP(3−)]: CHEBI:58349; formula C21H25N7O17P3, charge -3; SMILES NC(=O)c1ccc[n+]([C@@H]2O[C@H](COP(=O)([O-])OP(=O)([O-])OC[C@H]3O[C@@H](n4cnc5c(N)ncnc54)[C@H](OP(=O)([O-])[O-])[C@@H]3O)[C@@H](O)[C@H]2O)c1
Reaction SMILES (left to right): [H][C@]12CC[C@@]3(C)[C@@]([H])(CC[C@]3([H])[C@H](C)CCCC(C)C)[C@]1([H])C(=O)/C=C1/C[C@@H](O)CC[C@@]12C.NC(=O)C1=CN([C@@H]2O[C@H](COP(=O)([O-])OP(=O)([O-])OC[C@H]3O[C@@H](N4C=NC5=C4N=CN=C5N)[C@H](OP(=O)([O-])[O-])[C@@H]3O)[C@@H](O)[C@H]2O)C=CC1.[H+]>>[H][C@]12CC[C@@]3(C)[C@@]([H])(CC[C@]3([H])[C@H](C)CCCC(C)C)[C@]1([H])[C@H](O)/C=C1/C[C@@H](O)CC[C@@]12C.NC(=O)C1=CC=C[N+]([C@@H]2O[C@H](COP(=O)([O-])OP(=O)([O-])OC[C@H]3O[C@@H](N4C=NC5=C4N=CN=C5N)[C@H](OP(=O)([O-])[O-])[C@@H]3O)[C@@H](O)[C@H]2O)=C1
Status: approved, chemically balanced.

Enzymes curated in Swiss-Prot (1 proteins, 1 organisms):
- Mesocricetus auratus (Golden hamster): HSD11B1, 11-beta-hydroxysteroid dehydrogenase 1 (Q6R0J2; physiological direction left-to-right and right-to-left; experimental; PMID:14973125, PMID:9632680)

Literature: PMID:14973125

These participants make up RHEA:68740: 7-oxocholesterol + NADPH + H(+) = 7alpha-hydroxycholesterol + NADP(+)
Gene Ontology function: GO:0008396 oxysterol 7-alpha-hydroxylase activity
Specific form of: 7alpha-hydroxy steroid + NADP(+) = a 7-oxosteroid + NADPH + H(+) (RHEA:82271)
